Pathway: tricarboxylic acid cycle
Organism: Staphylococcus epidermidis (strain ATCC 12228 / FDA PCI 1200)

Class: Carbohydrate metabolism

Sub-pathway: (S)-malate from fumarate
Step 1 of 1: Fumarate hydratase class II, gene fumC (SE_1532), UniProt Q8CNR1, EC 4.2.1.2
  (S)-malate = fumarate + H2O [RHEA:12460]
  Location: Cytoplasm
  Evidence for the pathway: by sequence model

Sub-pathway: oxaloacetate from (S)-malate (quinone route)
Step 1 of 1: Probable malate:quinone oxidoreductase 1, gene mqo1 (SE_1943), UniProt Q8CN91, EC 1.1.5.4
  (S)-malate + a quinone = a quinol + oxaloacetate [RHEA:46012]
  Cofactors: FAD
  Evidence for the pathway: by sequence model
Step 1 of 1: Probable malate:quinone oxidoreductase 2, gene mqo2 (SE_0266), UniProt Q8CQ96, EC 1.1.5.4
  (S)-malate + a quinone = a quinol + oxaloacetate [RHEA:46012]
  Cofactors: FAD
  Evidence for the pathway: by sequence model
Step 1 of 1: Probable malate:quinone oxidoreductase 3, gene mqo3 (SE_0157), UniProt Q8CQE8, EC 1.1.5.4
  (S)-malate + a quinone = a quinol + oxaloacetate [RHEA:46012]
  Cofactors: FAD
  Evidence for the pathway: by sequence model
Step 1 of 1: Probable malate:quinone oxidoreductase 4, gene mqo4 (SE_2158), UniProt Q8CMY4, EC 1.1.5.4
  (S)-malate + a quinone = a quinol + oxaloacetate [RHEA:46012]
  Cofactors: FAD
  Evidence for the pathway: by sequence model

Sub-pathway: isocitrate from oxaloacetate
Step 2 of 2: Aconitate hydratase A, gene acnA (SE_1032), UniProt Q8CPC2, EC 4.2.1.3, 4.2.1.99
  citrate = D-threo-isocitrate [RHEA:10336]
  (2S,3R)-3-hydroxybutane-1,2,3-tricarboxylate = 2-methyl-cis-aconitate + H2O [RHEA:17941]
  Cofactors: [4Fe-4S] cluster
  Function: Involved in the catabolism of short chain fatty acids (SCFA) via the tricarboxylic acid (TCA)(acetyl degradation route) and probably the 2-methylcitrate cycle I (propionate degradation route). Catalyzes the reversible isomerization of citrate to isocitrate via cis-aconitate. Could catalyze the hydration of 2-methyl-cis-aconitate to yield (2R,3S)-2-methylisocitrate. The apo form of AcnA functions as a RNA-binding regulatory protein.
  Evidence for the pathway: by similarity

Sub-pathway: succinate from succinyl-CoA (ligase route)
Step 1 of 1: Succinate--CoA ligase [ADP-forming] subunit beta, gene sucC (SE_0923), UniProt Q8CPH5, EC 6.2.1.5
  succinyl-CoA + ADP + phosphate => succinate + ATP + CoA [RHEA:17661]
  succinyl-CoA + GDP + phosphate => GTP + succinate + CoA [RHEA:22120]
  Cofactors: Mg(2+)
  Function: Succinyl-CoA synthetase functions in the citric acid cycle (TCA), coupling the hydrolysis of succinyl-CoA to the synthesis of either ATP or GTP and thus represents the only step of substrate-level phosphorylation in the TCA. The beta subunit provides nucleotide specificity of the enzyme and binds the substrate succinate, while the binding sites for coenzyme A and phosphate are found in the alpha subunit.
  Evidence for the pathway: by sequence model
Step 1 of 1: Succinate--CoA ligase [ADP-forming] subunit alpha, gene sucD (SE_0924), UniProt Q8CPH4, EC 6.2.1.5
  succinyl-CoA + ADP + phosphate => succinate + ATP + CoA [RHEA:17661]
  succinyl-CoA + GDP + phosphate => GTP + succinate + CoA [RHEA:22120]
  Evidence for the pathway: by sequence model
